Phensuximide (USP/INN)
KEGG drug D00508
Also called: Milontin (TN)

Properties:
  Formula: C11H11NO2
  Exact mass: 189.0790
  Mol weight: 189.21

Efficacy:
  Anticonvulsant

Class:
  Neuropsychiatric agent
  DG03199  Antiepileptic agent
  DG02033  Succinimide antiepileptic

Classification:
  Anatomical Therapeutic Chemical (ATC) classification > N NERVOUS SYSTEM > N03 ANTIEPILEPTICS > N03A ANTIEPILEPTICS > N03AD Succinimide derivatives > N03AD02 Phensuximide
  Drug groups > Neuropsychiatric agent > DG03199  Antiepileptic agent > DG02033  Succinimide antiepileptic

Comment:
  Succinimide derivative
  Same as: C07437
  ATC code: N03AD02

Cross-references:
  CAS: 86-34-0
  PubChem: 7847574
  LigandBox: D00508
  NIKKAJI: J4.938G
